Regulated entity: MAEA
Type: protein
Organism: Homo sapiens
Identifier: Q7L5Y9
Protein name: E3 ubiquitin-protein transferase MAEA

Curated causal relations that act on it:
- Ub:E2 (complex: E2 conjugating enzyme, Ubiquitin) up-regulates the activity of MAEA by ubiquitination.
  Evidence (PMID 34199813; Homo sapiens): The ubiquitination process is mediated sequentially by three classes of enzymes consisting of a Ub-activating enzyme E1, a Ub-conjugating enzyme E2, and a Ub ligase E3. Ub is first activated by E1 in an adenosine 5′-triphosphate (ATP)-dependent manner t